LRP6 (Homo sapiens): relations recorded in PhosphoSitePlus

LRP6 has its phosphorylation controlled by CDK14 [PMID 14731402, 16341017, 16890161, 18772438, 20303298, 21237163 and 27 more]; CSNK1A1 [PMID 14731402, 16341017, 16890161, 18772438, 20303298, 21237163 and 27 more]; CSNK1D [PMID 14731402, 16341017, 16890161, 18772438, 20303298, 21237163 and 27 more]; CSNK1E [PMID 14731402, 16341017, 16513652, 16890161, 18772438, 20303298 and 28 more]; CSNK1G1 [PMID 16341016, 16341017, 17569865, 18077588, 18772438, 19107203 and 6 more]; CSNK1G3 [PMID 14731402, 16341016, 16341017, 16890161, 17569865, 18772438 and 29 more]; GSK3A [PMID 14731402, 16341017, 16890161, 17400545, 17569865, 17804805 and 34 more]; GSK3B [PMID 14731402, 16341017, 16890161, 18772438, 20303298, 21237163 and 27 more]; MAPK3 [PMID 14731402, 16341017, 16890161, 18772438, 20303298, 21237163 and 27 more]; PRKACA [PMID 21406690]; SIK2 [PMID 14731402, 16341017, 16513652, 16890161, 18772438, 20303298 and 28 more].
LRP6 has its state changed by GSK3B [PMID 14731402, 15084453, 16341017, 16890161, 18362152, 18772438 and 29 more].